Pathway figure: Modified reaction scheme of two-component signaling
Paper: EnvZ/OmpR two-component signaling: an archetype system that can function non-canonically. Linda J. Kenney, et al. EcoSal Plus. ;9(1):10.1128/ecosalplus.ESP-0001-2019. PMC7192543, F4

Caption: A modified reaction scheme of two-component signaling. Because the RR is in great excess compared to the HK, all of the HK would be complexed in vivo. ATP binds to the HK and autophosphorylates, driving phosphoryl transfer and dimerization of the complexed RR. The RR~P is then stimulated to activate its downstream pathway, usually through enhanced DNA binding. The phosphorylated RR dimer can undergo dephosphorylation to then rebind to the HK.
